MNXR141411: pyroglutamyl-peptidase I

Reaction: L-Pyroglutamyl-p-nitroanilide + H2O = 4-nitroaniline + 5-oxo-L-proline
Not balanced or not checked.
Compounds:
- L-Pyroglutamyl-p-nitroanilide (MNXM168177; sabiorkM:25226)
- H2O (WATER; mnx:WATER), H2O, charge 0, SMILES [H]O[H]
- 4-nitroaniline (MNXM2087; chebi:17064), C6H6N2O2, charge 0, SMILES NC1=CC=C([N+](=O)[O-])C=C1
- 5-oxo-L-proline (MNXM722719; chebi:58402), C5H6NO3, charge -1, SMILES O=C1CC[C@@H](C(=O)[O-])N1
EC numbers: 3.4.19.3 (pyroglutamyl-peptidase I)

The same reaction in each source database:
- SABIO-RK 10379: H2O + L-Pyroglutamyl-p-nitroanilide = 5-Oxo-L-proline + 4-Nitroaniline
